Pathway: L-isoleucine biosynthesis
Organism: Persephonella marina (strain DSM 14350 / EX-H1)

Class: Amino-acid biosynthesis

Sub-pathway: L-isoleucine from 2-oxobutanoate
Step 2 of 4: Ketol-acid reductoisomerase (NADP(+)), gene ilvC (PERMA_0155), UniProt C0QTD8, EC 1.1.1.86
  (2R)-2,3-dihydroxy-3-methylbutanoate + NADP(+) = (2S)-2-acetolactate + NADPH + H(+) [RHEA:22068]
  (2R,3R)-2,3-dihydroxy-3-methylpentanoate + NADP(+) = (S)-2-ethyl-2-hydroxy-3-oxobutanoate + NADPH + H(+) [RHEA:13493]
  Cofactors: Mg(2+)
  Evidence for the pathway: by sequence model
Step 3 of 4: Dihydroxy-acid dehydratase, gene ilvD (PERMA_0558), UniProt C0QUI2, EC 4.2.1.9
  (2R)-2,3-dihydroxy-3-methylbutanoate => 3-methyl-2-oxobutanoate + H2O [RHEA:24809]
  (2R,3R)-2,3-dihydroxy-3-methylpentanoate => (S)-3-methyl-2-oxopentanoate + H2O [RHEA:27694]
  Cofactors: [2Fe-2S] cluster, Mg(2+)
  Function: Functions in the biosynthesis of branched-chain amino acids. Catalyzes the dehydration of (2R,3R)-2,3-dihydroxy-3-methylpentanoate (2,3-dihydroxy-3-methylvalerate) into 2-oxo-3-methylpentanoate (2-oxo-3-methylvalerate) and of (2R)-2,3-dihydroxy-3-methylbutanoate (2,3-dihydroxyisovalerate) into 2-oxo-3-methylbutanoate (2-oxoisovalerate), the penultimate precursor to L-isoleucine and L-valine, respectively.
  Evidence for the pathway: by sequence model
